Pathway figure: Molecular mechanisms of LncRNA-correlated PKM2 in cancer metabolism
Paper: The molecular mechanisms of LncRNA-correlated PKM2 in cancer metabolism. Ting Tao, et al. Biosci Rep. 2019 Nov 29;39(11):BSR20192453. PMC6851521, F1
Automatic matches of the figure's words to Homo sapiens gene names (unchecked): HULC, PTEN, MIR372, MTOR, LINC00689, TP53TG1, MAFG-AS1, STAT3, BAS, LINC-ROR, FEZF1-AS1, MEG3, MIR122

Caption: On the one hand, several LncRNAs (green) regulate PKM2 expression via affecting cell signaling pathways (blue). (1) HULC and LincRNA-p21 activate the PI3K/AKT/mTOR pathway in human liver cancer by inhibiting the expression of PTEN and PKM2. Furthermore, LINC01554 down-regulation empowers cancer cells acquiring high aerobic glycolysis via regulating PKM2 and Akt/mTOR signaling pathway. (2) LincRNA-p21 negatively regulated aerobic glycolysis independent of p53 signaling. (3) MEG3 regulates genes in the TGF-β pathway by forming RNA–DNA triple structures. In additional, PKM2 knockdown increases the expression of the TGF-β1 gene in HCC cells. MEG3 promotes the expression and maturation of miR122 which targets PKM2. On the other hand, several LncRNAs such as HULC, MEG3, lincROR, MAFG-ASI and LINC00689 regulate PKM2 expression by targeting miRNAs (gray).
